LPS lipid A biosynthesis in Mycobacterium marinum (strain ATCC BAA-535 / M)

Class: Bacterial outer membrane biogenesis

Member: Bifunctional protein GlmU, gene glmU (MMAR_4467), UniProt B2HDJ0, EC 2.7.7.23, 2.3.1.157
  alpha-D-glucosamine 1-phosphate + acetyl-CoA = N-acetyl-alpha-D-glucosamine 1-phosphate + CoA + H(+) [RHEA:13725]
  N-acetyl-alpha-D-glucosamine 1-phosphate + UTP + H(+) = UDP-N-acetyl-alpha-D-glucosamine + diphosphate [RHEA:13509]
  Cofactors: Mg(2+)
  Location: Cytoplasm
  Evidence for the pathway: by sequence model
